ATP6V0B: pathway-derived functional interactions
Reactome functional interaction network. Organism: Homo sapiens.

ATP6V0B is acted on by [activation] CASTOR1, CASTOR2, FLCN, FNIP1, FNIP2, SAMTOR, SESN1, SESN2.
ATP6V0B is functionally linked, without direction, to [activation, inhibition] DEPDC5, ITFG2, KICS2, KPTN, MIOS, NPRL2, NPRL3, SEC13, SEH1L, SZT2, WDR24, WDR59.
ATP6V0B is functionally linked, without direction, to [same complex, shared input] ATP6AP1, MLST8, MTOR, RHEB, RPTOR, SLC38A9.
ATP6V0B is functionally linked, without direction, to [same complex] ATP6V0A1, ATP6V0A2, ATP6V0A4, ATP6V0C, ATP6V0D1, ATP6V0D2, ATP6V0E1, ATP6V0E2, ATP6V1A, ATP6V1B1, ATP6V1B2, ATP6V1C1, ATP6V1C2, ATP6V1D, ATP6V1E1, ATP6V1E2, ATP6V1F, ATP6V1G1, ATP6V1G2, ATP6V1G3, ATP6V1H, LAMTOR1, LAMTOR2, LAMTOR3, LAMTOR4, LAMTOR5, RRAGA, RRAGB, RRAGC, RRAGD, TCIRG1.
ATP6V0B is inhibited by (-) [inhibition] SH3BP4.